The injectable GA@CaMP hydrogel platform for effective treatment of breast cancer bone metastases and simultaneous bone tissue repair under US irradiation at different frequencies
Sono‐Controllable Janus Hydrogel Platform for Sequential Tumor Eradication and Bone Regeneration in Metastatic Breast Cancer. Yitong Li, et al. Adv Sci (Weinh). 2025 Nov;12(43). PMC12631841, F1

Schematic illustration of the injectable GA@CaMP hydrogel platform for effective treatment of breast cancer bone metastases and simultaneous bone tissue repair under US irradiation at different frequencies. a) Preparation of the GA@CaMP hydrogel platform. b) Schematic showing the mechanism by which the in situ injectable GA@CaMP, containing MHP and CaO2 NPs, eliminates tumors. Under high‐frequency US irradiation, MHP generates abundant ROS to induce sonodynamic tumor cell destruction. Synergized by the ZBP1 plasmid, they jointly activate the MLKL pathway to promote necroptosis in tumor cells. Additionally, O2 released from CaO2 significantly downregulates HIF‐1α, further enhancing the sonodynamic therapeutic effect. c) Schematic illustrating the mechanism by which GA@CaMP induces osteogenic differentiation in bone defects. Under low‐frequency US irradiation, a moderate amount of ROS produced by MHP, together with the ZBP1 plasmid, promotes the osteogenic differentiation of bone marrow mesenchymal stem cells (BMSCs). Additionally, O2 released from CaO2 significantly downregulates HIF‐1α, creating a favorable environment for osteogenic proliferation and differentiation during subsequent bone repair

Automatic matches of the figure's words to Homo sapiens gene names (unchecked): LAP, NPS, ZBP1, MLKL
